The eukaryotic 80 S initiation pathway
Eukaryotic Protein Synthesis: Still a Mystery. William C. Merrick. J Biol Chem. 2010 Jul 9;285(28):21197-21201. PMC2898443, FIGURE 1

The eukaryotic 80 S initiation pathway. A general scheme for the initiation steps in eukaryotic translation (m7G cap-dependent) is depicted. Elements that are uncertain are discussed in the text. This figure is adapted from Fig. 8 in Ref. .

Automatic matches of the figure's words to Homo sapiens gene names (unchecked): ELF3, ELF2, EIF4H, EIF4B, ELF5, EIF5, EIF5B
